Organism: Homo sapiens
Source: OmniPath curated transcription factor targets

Targets, with the resources that list them (1):
- RIGI (RNA sensor RIG-I): CollecTRI, TRRUST; PMID 21292167

Transcription factor: TRIM25 (tripartite motif containing 25)
